Text mining of the figure suggests these Homo sapiens genes: USP9X, USP4, SMAD7, TRAF6, TRAF4, CYLD, SMURF1, SMAD2, SMAD3, USP26, USP15, SMURF2, SMAD4, USP10, USP11

Caption: USPs and TGF-β signaling pathway. The TGF-β signaling pathway is activated via the binding of TGF-β ligands to TGF-β type II receptors (TβRII). After the binding of TβRII, TβRI is recruited to form a functional heterologous complex and is activated as TβRI kinase by TβRII, which transphosphorylases the glutamine synthetase domain of TβRI. Activated TβRI phosphorylates and activates Smad2 and Smad3 (Smad2/3). Activated Smad2/3 interacts with Smad4 to produce an activation complex, which then translocate into nucleus to control the transcription of target genes. Smad7, an I-Smad, blocks the phosphorylation and activation of Smad2/3 by competing with the binding to TβRI. Smad7 also binds to Smurf2 to form an E3 ubiquitin ligase, causing the degradation of receptors. Smurf1 and ALK5 function as competitive with Smurf2 and enhance the turnover of receptors. In addition, TRAF6 and TAK1 facilitate the activation of p38 /MAPK and JNK, resulting in the control of cell growth and proliferation. Different USPs mediate deubiquitinations in the process of TGF-β canonical and noncanonical pathways. TGF-β, transforming growth factor beta; TβRI/II, TGF-β type I/II receptors; SMAD2/3/4, small mothers against decapentaplegic 2/3/4; TRAF6, tumor necrosis factor receptor-associated factor 6; TAK1, TGF-β-activated kinase 1; JNK, c-Jun N-terminal kinase; Smurf1/2, Smad ubiquitin regulatory factor 1/2; ALK5, activin receptor-like kinase 5; I-Smad, inhibitory Smad; CYLD, cylindromatosis; USP4/9X, Ubiquitin-specific protease 4/9X; Ub, ubiquitin; P, phosphorylation
Paper: Ubiquitin-specific protease: an emerging key player in cardiomyopathy. Danlei Li, et al. Cell Commun Signal. 2025;23(NA). PMC11921692, F2
Pathway figure: USPs and TGFB signaling pathway
